A biosynthetic gene cluster
Organism: Streptomyces aurantiacus JA 4570 (NCBI taxon 1286094)
Biosynthetic class: ribosomal, RiPP
Locus: NZ_AOPZ01000017.1, positions 98591-103347
Annotation: completeness unknown, quality questionable.

Genes, in cluster order
STRAU_RS02290 (WP_078620925.1; 592 aa, - strand): ABC transporter ATP-binding protein. predicted role: transport
STRAU_RS02295 (WP_016638600.1; 144 aa, - strand): lasso peptide biosynthesis B2 protein. predicted role: biosynthetic; domains PF13471
STRAU_RS02300 (WP_016638601.1; 84 aa, - strand): lasso peptide biosynthesis PqqD family chaperone. predicted role: biosynthetic, additional; domains Stand_Alone_Lasso_RRE, PF05402
STRAU_RS02305 (WP_037657108.1; 616 aa, - strand): lasso peptide isopeptide bond-forming cyclase. predicted role: biosynthetic; domains Asn_synthase
STRAU_RS41245 (WP_016638602.1; 36 aa, - strand): keywimysin-related RiPP

References: PMID 28244986

This cluster makes citrulassin B (MIBiG BGC0001549).

Compounds
citrulassin B